Curated chemical-gene interactions, Comparative Toxicogenomics Database
Organism: Sus scrofa

The compound results in increased expression of mRNA:
- PPARG, TNF (PMID 17217567)

The compound results in increased expression of protein:
- TNF (PMID 17217567)

Interactions in context:
- bisphenol A diglycidyl ether inhibits the reaction [the compound results in increased expression of TNF mRNA] (PMID 17217567)
- bisphenol A diglycidyl ether inhibits the reaction [the compound results in increased expression of TNF protein] (PMID 17217567)

Compound: trans-10,cis-12-conjugated linoleic acid (MeSH C496197)
